A drug

[Properties]
  Formula: C7H13BrN2O2
  Exact mass: 236.0160
  Mol weight: 237.09

[Efficacy]
  Sedative-hypnotic

[Interactions]
  DDI search

Name of this drug: Carbromal (INN)
KEGG drug D02619
Also called: Adalin (TN)

[Classification]
  Anatomical Therapeutic Chemical (ATC) classification > N NERVOUS SYSTEM > N05 PSYCHOLEPTICS > N05C HYPNOTICS AND SEDATIVES > N05CM Other hypnotics and sedatives > N05CM04 Carbromal

[Comment]
  ATC code: N05CM04

[Cross-references]
  CAS: 77-65-6
  PubChem: 17396789
  LigandBox: D02619
  NIKKAJI: J4.210B
